Organism: Homo sapiens

Regulation collected from pathway and interaction resources:
AR (Androgen receptor) regulates transcription of [this gene product] [HTRIdb; PMID 20610535]
FOXP3 (Forkhead box protein P3) regulates transcription of [this gene product] [HTRIdb; PMID 20554955]

Intercellular roles and location: intracellular, plasma membrane transmembrane, transmembrane

Target: LHFPL2
Identifier: Q6ZUX7
Protein name: LHFPL tetraspan subfamily member 2 protein